Pathway: gluconeogenesis
Organism: Shouchella clausii (strain KSM-K16) (Alkalihalobacillus clausii)

Class: Carbohydrate biosynthesis

Member: Phosphoenolpyruvate carboxykinase (ATP), gene pckA (ABC2879), UniProt Q5WDZ7, EC 4.1.1.49
  oxaloacetate + ATP = phosphoenolpyruvate + ADP + CO2 [RHEA:18617]
  Cofactors: Mn(2+)
  Location: Cytoplasm
  Function: Involved in the gluconeogenesis. Catalyzes the conversion of oxaloacetate (OAA) to phosphoenolpyruvate (PEP) through direct phosphoryl transfer between the nucleoside triphosphate and OAA.
  Evidence for the pathway: by sequence model
Member: Glucose-6-phosphate isomerase, gene pgi (ABC2906), UniProt Q5WDX0, EC 5.3.1.9
  alpha-D-glucose 6-phosphate = beta-D-fructose 6-phosphate [RHEA:11816]
  Location: Cytoplasm
  Evidence for the pathway: by sequence model
Member: Triosephosphate isomerase, gene tpiA (ABC3019), UniProt Q5WDK7, EC 5.3.1.1
  D-glyceraldehyde 3-phosphate = dihydroxyacetone phosphate [RHEA:18585]
  Location: Cytoplasm
  Function: Involved in the gluconeogenesis. Catalyzes stereospecifically the conversion of dihydroxyacetone phosphate (DHAP) to D-glyceraldehyde-3-phosphate (G3P).
  Evidence for the pathway: by sequence model
